Photosynthesis in Geobacter sulfurreducens PCA
Subsystem of Published model iJS747, a genome-scale metabolic model of Geobacter sulfurreducens PCA. It holds 1 reaction and 2 genes.
The model file names no subsystems; reactions are grouped by the subsystem or pathway that their identifiers have in BiGG, VMH, KEGG or MetaCyc, so a group may be only a fragment of its pathway.

reaction | equation | compartment | EC | gene rule | PMID
FNOR: ferredoxin-NADP reductase | fdxr-4:2 + h + nadp ⇌ fdxo-4:2 + nadph | cytoplasm | 1.18.1.2 | GSU0510 and GSU0509 | -